a cis,cis-delta19,37-3-oxo-C56:2-[acp] (cpd28417) in ModelSEED biochemistry

formula C70H130N3O10PR2S, charge 0; SMILES *[NH2+][C@@H](COP(=O)([O-])OCC(C)(C)[C@@H](O)C(=O)NCCC(=O)NCCSC(=O)CC(=O)CCCCCCCCCCCCCCC/C=C\CCCCCCCCCCCCCCCC/C=C\CCCCCCCCCCCCCCCCCC)C(*)=O

Synonyms: cis-cis-D19-37-3-oxo-C56-2-ACPs

MetaCyc cis-cis-D19-37-3-oxo-C56-2-ACPs

Formed in:
- Malonyl-acyl-carrierprotein- + a cis,cis-delta17,35-C54:2-[acp] <=> CO2 + Holo-ACP-Synthases + a cis,cis-delta19,37-3-oxo-C56:2-[acp] (rxn26641, EC 2.3.1.179)
- Malonyl-acyl-carrierprotein- + a cis,cis-delta17,35-C54:2-[acp] <=> CO2 + ACP + a cis,cis-delta19,37-3-oxo-C56:2-[acp] (rxn40750, EC 2.3.1.cv)
Consumed in:
- NADPH + H+ + a cis,cis-delta19,37-3-oxo-C56:2-[acp] <=> NADP + a cis,cis-delta19,37-3-hydroxy-C56:2-[acp] (rxn26648, EC 1.1.1.100)